Kinetic measurements of one enzymatic reaction
Arabidopsis thaliana: Acid--amino-acid ligases (peptide synthases) (EC 6.3.2).
  forward direction; rate law Michaelis-Menten; recombinant; concentration(ATP) 0.001 M, concentration(Aspartate) 0.01 M, concentration(Mg2+) 0.003 M, concentration(Indolebutyric acid) 0 to 0.01 M, kcat 1.2 ± 0.6667 s^-1, kcat/Km(Indolebutyric acid) 73 M^-1 s^-1, Km(Indolebutyric acid) 0.0165 ± 0.00963 M
Arabidopsis thaliana: Acid--amino-acid ligases (peptide synthases) (EC 6.3.2), GH3.2 (Q9SZT9). Source: Arabidopsis thaliana GH3.15 acyl acid amido synthetase has a highly specific substrate preference for the auxin precursor indole-3-butyric acid (PMID 29462792).
  forward direction; cofactor Mg2+; rate law Michaelis-Menten; recombinant; concentration(Mg2+) 0.003 M, concentration(Aspartate) 0.01 M, concentration(Indolebutyric acid) 0 to 0.01 M, kcat/Km(Indolebutyric acid) 129 M^-1 s^-1, kcat 0.2833 ± 0.03 s^-1, Km(Indolebutyric acid) 0.00219 ± 0.00039 M, concentration(ATP) 0.001 M

Reaction: ATP + Indolebutyric acid + Aspartate <-> Diphosphate + AMP + (Indol-3-yl)butanoyl-aspartate (SABIO-RK)